SynGO synapse annotation of Septin7
Organism: Mus musculus
Type: Gene Ontology causal activity model
Rationale: Fig6: CDC10 (SEPT7) in cerebellum, clear labeling of DAB in presynapse (Fig6A), and synaptic terminal plasma membrane in CA3 hippocampus (Fig6C). No quantification is offered. 10/10/2017 Pim - The authors state in Fig.6 "DAB deposition for CDC10 is localized in the presynaptic axon terminals in the granule cell layer. The tips of the axon terminal membrane, rather than around the vesicles, are densely labeled for CDC10.". Experimental description: M&M: " We used preembedding immunoperoxidase and immunogold labeling methods. Mouse brains were fixed with PB"
Gene products: Septin7

Annotated activities:
1. activity of Septin7 [electron microscopy, immunodetection assay: PMID 11064363]
   occurs in: presynaptic membrane (part of cerebellum) [PMID 11064363]
2. activity of Septin7 [electron microscopy, immunodetection assay: PMID 11064363]
   occurs in: presynaptic membrane (part of hippocampal formation) [PMID 11064363]